MST1: pathway-derived functional interactions
Reactome functional interaction network. Organism: Homo sapiens.

- MST1 acts on [activation] FOXO3, ICAM1, ITGAM, ITGB2.
- MST1 is acted on by [activation] AKT1.
- MST1 is acted on by [catalysis] HPN.
- MST1 is functionally linked, without direction, to [same complex, shared input] MST1R, SFN, YWHAB, YWHAE, YWHAG, YWHAH, YWHAQ, YWHAZ.
- MST1 is inhibited by (-) [inhibition] SPINT1, SPINT2.